A compound

Properties
  Formula: C21H30O3
  Exact mass: 330.2195
  Mol weight: 330.46

This compound is 15alpha-Hydroxyprogesterone.
KEGG compound C15364
Also called: 15alpha-Hydroxypregn-4-ene-3,20-dione

Cross-references
  PubChem: 17396361
  ChEBI: 79866
  J-GLOBAL: J129.768F
